Reaction catalysed:
- adenosine(22) in tRNA + S-adenosyl-L-methionine = N(1)-methyladenosine(22) in tRNA + S-adenosyl-L-homocysteine + H(+)
Rhea reactions: adenosine(22) in tRNA + S-adenosyl-L-methionine = N(1)-methyladenosine(22) in tRNA + S-adenosyl-L-homocysteine + H(+) (RHEA:43144)

Swiss-Prot proteins (1 in 1 organisms):
- Bacillus subtilis (strain 168): trmK (P54471)

This is EC 2.1.1.217, tRNA (adenine(22)-N(1))-methyltransferase.
Class: Transferases (EC 2.-.-.-) > Transferring one-carbon groups (EC 2.1.-.-) > Methyltransferases (EC 2.1.1.-)
Comments:
- The enzyme specifically methylates adenine(22) in tRNA.
- Formerly EC 2.1.1.36.
